Pathway figure: Schematic showing that when a cell membrane is injured the arachidonic acid pathway is activated to initiate the local inflammatory response through the production of prostaglandins, thromboxanes, and leukotrienes
Paper: PMC3011108
Candidate Homo sapiens genes, from OCR of the figure and alias matching: LOX, MT-CO1, PGF
